Candidate Homo sapiens genes, from OCR of the figure and alias matching: NLRP3, AIM2, NLRC4, NEK7, CARD8, NLRP6, NLRP12, LPA

Caption: Pathways that activate inflammasomes. Schematic illustration depicting the key mechanisms that activate major inflammasome sensors—NLRP3, AIM2, NAIPs-NLRC4, CARD8, NLRP6, and NLRP12—and their downstream signaling pathways, leading to inflammasome assembly, maturation of IL-1β and IL-18, and the induction of pyroptosis
Paper: Inflammasomes and pyroptosis in cancer: mechanisms and therapeutic advances. Wonhyoung Seo, et al. J Hematol Oncol. 2025;18(NA). PMC12751675, F1
Pathway figure: Pathways that activate inflammasomes
